Drug: Sanfetrinem sodium (USAN)
KEGG drug D05798

Properties:
* Formula: C14H18NO5. Na
* Exact mass: 303.1083
* Mol weight: 303.29

Efficacy:
* Antibacterial

Class:
* Antibacterial
* DG01710  beta-Lactam antibiotic

Classification:
* Drug groups > Antibacterial > DG01710  beta-Lactam antibiotic > DG01812  Sanfetrinem

Comment:
* beta-Lactam, tricyclic; trinem
* Chemical structure group: DG01812

Cross-references:
* CAS: 141611-76-9
* PubChem: 47207459
* LigandBox: D05798
* NIKKAJI: J621.504A
